Pathway: glycolysis
Organism: Escherichia coli O45:K1 (strain S88 / ExPEC)

Class: Carbohydrate degradation

Sub-pathway: D-glyceraldehyde 3-phosphate and glycerone phosphate from D-glucose
Step 2 of 4: Glucose-6-phosphate isomerase, gene pgi (ECS88_4498), UniProt B7MJ15, EC 5.3.1.9
  alpha-D-glucose 6-phosphate = beta-D-fructose 6-phosphate [RHEA:11816]
  Location: Cytoplasm
  Evidence for the pathway: by sequence model
Step 3 of 4: ATP-dependent 6-phosphofructokinase isozyme 1, gene pfkA (ECS88_4366), UniProt B7MI48, EC 2.7.1.11
  beta-D-fructose 6-phosphate + ATP = beta-D-fructose 1,6-bisphosphate + ADP + H(+) [RHEA:16109]
  Cofactors: Mg(2+)
  Regulation: Allosterically activated by ADP and other diphosphonucleosides, and allosterically inhibited by phosphoenolpyruvate.
  Location: Cytoplasm
  Evidence for the pathway: by sequence model

Sub-pathway: D-glyceraldehyde 3-phosphate from glycerone phosphate
Step 1 of 1: Triosephosphate isomerase, gene tpiA (ECS88_4369), UniProt B7MI51, EC 5.3.1.1
  D-glyceraldehyde 3-phosphate = dihydroxyacetone phosphate [RHEA:18585]
  Location: Cytoplasm
  Function: Involved in the gluconeogenesis. Catalyzes stereospecifically the conversion of dihydroxyacetone phosphate (DHAP) to D-glyceraldehyde-3-phosphate (G3P).
  Evidence for the pathway: by sequence model

Sub-pathway: pyruvate from D-glyceraldehyde 3-phosphate
Step 3 of 5: 2,3-bisphosphoglycerate-dependent phosphoglycerate mutase, gene gpmA (ECS88_0771), UniProt B7MGL2, EC 5.4.2.11
  (2R)-2-phosphoglycerate = (2R)-3-phosphoglycerate [RHEA:15901]
  Evidence for the pathway: by sequence model
Step 3 of 5: Probable phosphoglycerate mutase GpmB, gene gpmB (ECS88_5078), UniProt B7MNK4, EC 5.4.2.-
  (2R)-2-phosphoglycerate = (2R)-3-phosphoglycerate [RHEA:15901]
  Evidence for the pathway: by sequence model
Step 4 of 5: Enolase, gene eno (ECS88_3047), UniProt B7MLA0, EC 4.2.1.11
  (2R)-2-phosphoglycerate = phosphoenolpyruvate + H2O [RHEA:10164]
  Cofactors: Mg(2+)
  Location: Cytoplasm. Secreted. Cell surface
  Function: Catalyzes the reversible conversion of 2-phosphoglycerate (2-PG) into phosphoenolpyruvate (PEP). It is essential for the degradation of carbohydrates via glycolysis.
  Evidence for the pathway: by sequence model
